FRG1CP (Homo sapiens): relations recorded in Comparative Toxicogenomics Database

FRG1CP is affected by acrylamide [PMID 32763439]; aristolochic acid A [PMID 33212167]; folic acid [PMID 21867686].